One subsystem of Ankrah2021 - Genome scale metabolic model of Drosophila gut microbe Acetobacter pomorum (BioModels MODEL2002040003), a genome-scale metabolic model of Acetobacter pomorum: 7 reactions and 6 genes.

- H2O + IMP + NAD+ -> H+ + NADH + Xanthosine 5-phosphate in the cytoplasm. IMP dehydrogenase (EC 1.1.1.205), encoded by ApDm4_0271.
- ATP + L-Glutamine + H2O + Xanthosine 5-phosphate -> AMP + L-Glutamate + GMP + 2 H+ + Diphosphate in the cytoplasm. GMP synthase (EC 6.3.5.2), encoded by ApDm4_1456.
- ATP + GMP -> ADP + GDP in the cytoplasm. Guanylate kinase (GMP:ATP) (EC 2.7.4.8), encoded by ApDm4_2630.
- dATP + GMP -> dADP + GDP in the cytoplasm. Guanylate kinase  GMPdATP (EC 2.7.4.8), encoded by ApDm4_2630.
- ATP + GDP <-> ADP + GTP in the cytoplasm. Nucleoside-diphosphate kinase (ATP:GDP) (EC 2.7.4.6), encoded by ApDm4_1049.
- GDP + Reduced thioredoxin -> dGDP + H2O + Oxidized thioredoxin in the cytoplasm. Ribonucleoside-diphosphate reductase (GDP) (EC 1.17.4.1), encoded by ApDm4_0761 or ApDm4_0762.
- ATP + dGDP <-> ADP + dGTP in the cytoplasm. Nucleoside-diphosphate kinase (ATP:dGDP) (EC 2.7.4.6), encoded by ApDm4_1049.

Subsystem: Purine metabolism (Guanosine nucleotide biosynthesis)